Relations of Homo sapiens CD209 in Comparative Toxicogenomics Database, through Pathway Commons
This database curates links between chemicals and genes. Its gene-to-gene pairs are inferred by rule, often only because both genes are linked to the same chemical, so the cited papers may not show a direct effect.

CD209 has its expression controlled by CSF2; TNF.
CD209 is affected by 4,4'-sulfonyldiphenol [PMID 31601247]; CGP 52608 [PMID 28238834]; Resveratrol [PMID 17938187]; S-(1,2-dichlorovinyl)-L-cysteine [PMID 35811015]; aristolochic acid A [PMID 33212167]; cadmium atom [PMID 24376830]; iron dichloride [PMID 35984750]; lead(0) [PMID 19921347]; lipopolysaccharide [PMID 35811015]; methotrexate [PMID 24449571]; nickel atom [PMID 25583101]; sodium arsenite [PMID 23164666]; succimer [PMID 26378955]; zinc sulfate [PMID 32712770]; ziram [PMID 32712770].
CD209 is in a complex with RORA.